DERL1
Organism: Homo sapiens
Identifier: Q9BUN8
Protein name: Derlin-1

Regulation collected from pathway and interaction resources:
VCP (Transitional endoplasmic reticulum ATPase) activates DERL1 [ELM, HINT, HPRD, SIGNOR, SPIKE; PMID 27714797, 16186510, 16289116, 16901789, 22119785, 37831771, 15215856, 17145710]
SELENOS (Selenoprotein S) activates DERL1 [HINT, SIGNOR; PMID 15215856, 16186510, 22119785]
SOD1 (Superoxide dismutase [Cu-Zn]) inhibits DERL1 [KEGG, SIGNOR; PMID 18519638]
Signalling regulators without a cited paper, each inhibits DERL1: IGFALS [KEGG]
E2F4 (Transcription factor E2F4) regulates transcription of DERL1 [HTRIdb; PMID 17531812]
FOXP3 (Forkhead box protein P3) regulates transcription of DERL1 [HTRIdb; PMID 20554955]
hsa-miR-21 targets the mRNA of DERL1 [miR2Disease, miRTarBase; PMID 19253296]
Binding partners, no direction known: CFTR [BioGRID, HINT, HPRD, IntAct, SPIKE; PMID 34686332, 16901789, 26618866, 17145710]; HLA-A [BioGRID, HPRD; PMID 15215855, 21245296]

Intercellular roles and location: intracellular, receptor, transmembrane